Curated chemical-gene interactions, Comparative Toxicogenomics Database
Organism: Macaca fascicularis

The compound analog results in decreased activity of protein:
- HSD11B1 (PMID 18553955)

Compound: benzamide (MeSH C037689)
